Caption: (A) Control of signal molecule translocation across membrane domains using amphiphilic DNA tetrahedra, thereby regulating cellular signaling pathways. Reproduced with permission from ref (45). Copyright 2024 American Chemical Society. (B) Inhibition of RTK phosphorylation by forced recruitment of PTPRF using aptamer-based chimeras. RIPR: receptor inhibition by phosphatase recruitment. Reproduced with permission from ref (13). Copyright 2024 American Chemical Society. (C) Programmable DNA origami for the hexagonal arrangement of CD95/CD95L signaling molecules, efficiently triggering CD95-mediated cell death. Reproduced with permission from ref (10). Copyright 2024 Springer Nature
Paper: Emerging Trends in
DNA Nanotechnology-Enabled Cell
Surface Engineering. Fan Xiao, et al. JACS Au. 2025 Feb 24;5(2). PMC11863167, F5
Pathway figure: Control of signal molecule translocation across membrane domains using amphiphilic DNA tetrahedra, thereby regulating cellular signaling pathways
